# pyruvate:thiamin diphosphate acetaldehydetransferase (decarboxylating)
KEGG reaction R00014

[Equation]
Pyruvate + Thiamin diphosphate <=> 2-(alpha-Hydroxyethyl)thiamine diphosphate + CO2

[Compounds]
* CO2 (C00011, CO2)
* Pyruvate (C00022, C3H4O3)
* Thiamin diphosphate (C00068, C12H19N4O7P2S)
* 2-(alpha-Hydroxyethyl)thiamine diphosphate (C05125, C14H23N4O8P2S)

[Substrate-product pairs]
* Thiamin diphosphate / 2-(alpha-Hydroxyethyl)thiamine diphosphate (RC00027)
* Pyruvate / 2-(alpha-Hydroxyethyl)thiamine diphosphate (RC02744)

[Pathways]
* Glycolysis / Gluconeogenesis (map00010)
* Citrate cycle (TCA cycle) (map00020)
* Pyruvate metabolism (map00620)
* Lipoic acid metabolism (map00785)

[Modules]
* Pyruvate oxidation, pyruvate => acetyl-CoA (M00307)

[Enzymes]
* pyruvate dehydrogenase (acetyl-transferring) (EC 1.2.4.1)
* 4.1.3.19 Transferred to (EC 2.2.1.6)
* pyruvate decarboxylase (EC 4.1.1.1)

[Orthologs]
* pyruvate dehydrogenase E1 component subunit alpha (PDHA, pdhA, K00161): human PDHA1, PDHA2; budding yeast PDA1; Arabidopsis PDH-E1_ALPHA, IAR4, E1_ALPHA
* pyruvate dehydrogenase E1 component subunit beta (PDHB, pdhB, K00162): human PDHB; budding yeast PDB1; Arabidopsis PDH-E1_BETA, AT2G34590, MAB1
* pyruvate dehydrogenase E1 component (aceE, K00163): E. coli aceE
* pyruvate decarboxylase (PDC, pdc, K01568): budding yeast THI3, PDC6, PDC1, PDC5; Arabidopsis AT4G33070, AT5G01320, PDC3, PDC2
* acetolactate synthase I/II/III large subunit (ilvB, ilvG, K01652): budding yeast ILV2; Arabidopsis CSR1; E. coli ilvI, ilvB
* acetolactate synthase I/III small subunit (ilvH, ilvN, K01653): budding yeast ILV6; Arabidopsis AT2G31810, VAT1; E. coli ilvH, ilvN
* acetolactate synthase II small subunit (ilvM, K11258): E. coli ilvM

[Comment]
* 2-oxoglutarate dehydrogenase complex: pyruvate dehydrogenase (see R01699), subsequently R03270
* TPP-dependent enzymatic reaction (see R00006), subsequently R03050
* TPP-dependent enzymatic reaction (see R00226), subsequently R04672
* TPP-dependent enzymatic reaction (see R00224), subsequently R00755
* TPP-dependent enzymatic reaction (see R08648), subsequently R04673
